Dhx15: innate immunity interactions
Curated in InnateDB. Organism: Mus musculus.

Eed physically associates with Dhx15 (physical association). coimmunoprecipitation, stem cell, embryo, PMID 24457600